Fatty acid metabolism in Homo sapiens (Human) (part 2 of 2)

Class: Lipid metabolism

Member: Cytochrome P450 3A4, gene CYP3A4, UniProt P08684, EC 1.14.14.1, 1.14.14.56, 1.14.14.73, 1.14.14.55
  an organic molecule + reduced [NADPH--hemoprotein reductase] + O2 => an alcohol + oxidized [NADPH--hemoprotein reductase] + H2O + H(+) [RHEA:17149] PMID:11555828, PMID:12865317, PMID:2732228, PMID:9435160
  17beta-estradiol + reduced [NADPH--hemoprotein reductase] + O2 => 2-hydroxy-17beta-estradiol + oxidized [NADPH--hemoprotein reductase] + H2O + H(+) [RHEA:47212] PMID:11555828, PMID:12865317
  17beta-estradiol + reduced [NADPH--hemoprotein reductase] + O2 => 4-hydroxy-17beta-estradiol + oxidized [NADPH--hemoprotein reductase] + H2O + H(+) [RHEA:47280] PMID:12865317
  17beta-estradiol + reduced [NADPH--hemoprotein reductase] + O2 => 16alpha,17beta-estriol + oxidized [NADPH--hemoprotein reductase] + H2O + H(+) [RHEA:47332] PMID:12865317, PMID:14559847
  17beta-estradiol + reduced [NADPH--hemoprotein reductase] + O2 => 16beta,17beta-estriol + oxidized [NADPH--hemoprotein reductase] + H2O + H(+) [RHEA:47336] PMID:12865317
  estrone + reduced [NADPH--hemoprotein reductase] + O2 => 2-hydroxyestrone + oxidized [NADPH--hemoprotein reductase] + H2O + H(+) [RHEA:47208] PMID:12865317
  estrone + reduced [NADPH--hemoprotein reductase] + O2 => 4-hydroxyestrone + oxidized [NADPH--hemoprotein reductase] + H2O + H(+) [RHEA:47292] PMID:12865317
  estrone + reduced [NADPH--hemoprotein reductase] + O2 => 16alpha-hydroxyestrone + oxidized [NADPH--hemoprotein reductase] + H2O + H(+) [RHEA:47204] PMID:12865317, PMID:14559847
  testosterone + reduced [NADPH--hemoprotein reductase] + O2 => 1beta-hydroxytestosterone + oxidized [NADPH--hemoprotein reductase] + H2O + H(+) [RHEA:53260] PMID:15373842
  testosterone + reduced [NADPH--hemoprotein reductase] + O2 => 2beta-hydroxytestosterone + oxidized [NADPH--hemoprotein reductase] + H2O + H(+) [RHEA:53264] PMID:15373842
  testosterone + reduced [NADPH--hemoprotein reductase] + O2 => 6beta,17beta-dihydroxyandrost-4-en-3-one + oxidized [NADPH--hemoprotein reductase] + H2O + H(+) [RHEA:46296] PMID:15764715, PMID:20702771, PMID:2732228
  testosterone + reduced [NADPH--hemoprotein reductase] + O2 => 11beta,17beta-dihydroxyandrost-4-ene-3-one + oxidized [NADPH--hemoprotein reductase] + H2O + H(+) [RHEA:53444] PMID:15764715
  17beta-hydroxy-5alpha-androstan-3-one + reduced [NADPH--hemoprotein reductase] + O2 => 17beta,18-dihydroxy-3-oxo-5alpha-androstanone + oxidized [NADPH--hemoprotein reductase] + H2O + H(+) [RHEA:53212] PMID:22773874
  17beta-hydroxy-5alpha-androstan-3-one + reduced [NADPH--hemoprotein reductase] + O2 => 17beta,19-dihydroxy-3-oxo-5alpha-androstanone + oxidized [NADPH--hemoprotein reductase] + H2O + H(+) [RHEA:53200] PMID:22773874
  androst-4-ene-3,17-dione + reduced [NADPH--hemoprotein reductase] + O2 => 6beta-hydroxyandrost-4-ene-3,17-dione + oxidized [NADPH--hemoprotein reductase] + H2O + H(+) [RHEA:47256] PMID:2732228
  progesterone + reduced [NADPH--hemoprotein reductase] + O2 => 6beta-hydroxyprogesterone + oxidized [NADPH--hemoprotein reductase] + H2O + H(+) [RHEA:47252] PMID:2732228
  progesterone + reduced [NADPH--hemoprotein reductase] + O2 => 16alpha-hydroxyprogesterone + oxidized [NADPH--hemoprotein reductase] + H2O + H(+) [RHEA:47260] PMID:2732228
  cortisone + reduced [NADPH--hemoprotein reductase] + O2 => 6beta-hydroxycortisone + oxidized [NADPH--hemoprotein reductase] + H2O + H(+) [RHEA:55832] PMID:21490593
  cortisol + reduced [NADPH--hemoprotein reductase] + O2 => 6beta-hydroxycortisol + oxidized [NADPH--hemoprotein reductase] + H2O + H(+) [RHEA:55828] PMID:21490593
  cholesterol + reduced [NADPH--hemoprotein reductase] + O2 => 25-hydroxycholesterol + oxidized [NADPH--hemoprotein reductase] + H2O + H(+) [RHEA:50256] PMID:21576599
  cholesterol + reduced [NADPH--hemoprotein reductase] + O2 => 4beta-hydroxycholesterol + oxidized [NADPH--hemoprotein reductase] + H2O + H(+) [RHEA:46128] PMID:21576599
  cholesterol + reduced [NADPH--hemoprotein reductase] + O2 => (22R)-hydroxycholesterol + oxidized [NADPH--hemoprotein reductase] + H2O + H(+) [RHEA:46140] PMID:21576599
  cholesterol + reduced [NADPH--hemoprotein reductase] + O2 => (24R)-hydroxycholesterol + oxidized [NADPH--hemoprotein reductase] + H2O + H(+) [RHEA:46144] PMID:21576599
  cholesterol + reduced [NADPH--hemoprotein reductase] + O2 => 26-hydroxycholesterol + oxidized [NADPH--hemoprotein reductase] + H2O + H(+) [RHEA:50264] PMID:21576599
  (9Z,12Z)-octadecadienoate + reduced [NADPH--hemoprotein reductase] + O2 => 11-hydroxy-(9Z,12Z)-octadecadienoate + oxidized [NADPH--hemoprotein reductase] + H2O + H(+) [RHEA:52284] PMID:9435160
  (5Z,8Z,11Z,14Z)-eicosatetraenoate + reduced [NADPH--hemoprotein reductase] + O2 => 7-hydroxy-(5Z,8Z,11Z,14Z)-eicosatetraenoate + oxidized [NADPH--hemoprotein reductase] + H2O + H(+) [RHEA:52288] PMID:9435160
  (5Z,8Z,11Z,14Z)-eicosatetraenoate + reduced [NADPH--hemoprotein reductase] + O2 => 10-hydroxy-(5Z,8Z,11Z,14Z)-eicosatetraenoate + oxidized [NADPH--hemoprotein reductase] + H2O + H(+) [RHEA:52296] PMID:9435160
  (5Z,8Z,11Z,14Z)-eicosatetraenoate + reduced [NADPH--hemoprotein reductase] + O2 => 13-hydroxy-(5Z,8Z,11Z,14Z)-eicosatetraenoate + oxidized [NADPH--hemoprotein reductase] + H2O + H(+) [RHEA:52292] PMID:9435160
  (5Z,8Z,11Z,14Z)-eicosatetraenoate + reduced [NADPH--hemoprotein reductase] + O2 => (14R,15S)-epoxy-(5Z,8Z,11Z)-eicosatrienoate + oxidized [NADPH--hemoprotein reductase] + H2O + H(+) [RHEA:49860] PMID:19965576
  (5Z,8Z,11Z,14Z)-eicosatetraenoate + reduced [NADPH--hemoprotein reductase] + O2 => (14S,15R)-epoxy-(5Z,8Z,11Z)-eicosatrienoate + oxidized [NADPH--hemoprotein reductase] + H2O + H(+) [RHEA:49856] PMID:19965576
  (5Z,8Z,11Z,14Z,17Z)-eicosapentaenoate + reduced [NADPH--hemoprotein reductase] + O2 => (17R,18S)-epoxy-(5Z,8Z,11Z,14Z)-eicosatetraenoate + oxidized [NADPH--hemoprotein reductase] + H2O + H(+) [RHEA:39779] PMID:19965576
  (4Z,7Z,10Z,13Z,16Z,19Z)-docosahexaenoate + reduced [NADPH--hemoprotein reductase] + O2 => (19R,20S)-epoxy-(4Z,7Z,10Z,13Z,16Z)-docosapentaenoate + oxidized [NADPH--hemoprotein reductase] + H2O + H(+) [RHEA:52120] PMID:19965576
  (4Z,7Z,10Z,13Z,16Z,19Z)-docosahexaenoate + reduced [NADPH--hemoprotein reductase] + O2 => (19S,20R)-epoxy-(4Z,7Z,10Z,13Z,16Z)-docosapentaenoate + oxidized [NADPH--hemoprotein reductase] + H2O + H(+) [RHEA:52124] PMID:19965576
  N-(5Z,8Z,11Z,14Z-eicosatetraenoyl)-ethanolamine + reduced [NADPH--hemoprotein reductase] + O2 => N-(8,9-epoxy-5Z,11Z,14Z-eicosatrienoyl)-ethanolamine + oxidized [NADPH--hemoprotein reductase] + H2O + H(+) [RHEA:53140] PMID:20702771
  N-(5Z,8Z,11Z,14Z-eicosatetraenoyl)-ethanolamine + reduced [NADPH--hemoprotein reductase] + O2 => N-(11,12-epoxy-5Z,8Z,14Z-eicosatrienoyl)-ethanolamine + oxidized [NADPH--hemoprotein reductase] + H2O + H(+) [RHEA:53144] PMID:20702771
  N-(5Z,8Z,11Z,14Z-eicosatetraenoyl)-ethanolamine + reduced [NADPH--hemoprotein reductase] + O2 => N-(14,15-epoxy-5Z,8Z,11Z-eicosatrienoyl)-ethanolamine + oxidized [NADPH--hemoprotein reductase] + H2O + H(+) [RHEA:53148] PMID:20702771
  all-trans-retinol + reduced [NADPH--hemoprotein reductase] + O2 => all-trans-retinal + oxidized [NADPH--hemoprotein reductase] + 2 H2O + H(+) [RHEA:42092] PMID:10681376
  all-trans-retinoate + reduced [NADPH--hemoprotein reductase] + O2 => all-trans-4-hydroxyretinoate + oxidized [NADPH--hemoprotein reductase] + H2O + H(+) [RHEA:51984] PMID:11093772
  quinine + reduced [NADPH--hemoprotein reductase] + O2 = 3-hydroxyquinine + oxidized [NADPH--hemoprotein reductase] + H2O + H(+) [RHEA:20149] PMID:8968357
  fenbendazole + reduced [NADPH--hemoprotein reductase] + O2 = fenbendazole S-oxide + oxidized [NADPH--hemoprotein reductase] + H2O + H(+) [RHEA:55928] PMID:10759686
  albendazole + reduced [NADPH--hemoprotein reductase] + O2 = albendazole S-oxide + oxidized [NADPH--hemoprotein reductase] + H2O + H(+) [RHEA:55924] PMID:10759686
  1,8-cineole + reduced [NADPH--hemoprotein reductase] + O2 = 2-exo-hydroxy-1,8-cineole + oxidized [NADPH--hemoprotein reductase] + H2O + H(+) [RHEA:32895] PMID:11159812
  1,4-cineole + reduced [NADPH--hemoprotein reductase] + O2 = 2-exo-hydroxy-1,4-cineole + oxidized [NADPH--hemoprotein reductase] + H2O + H(+) [RHEA:49160] PMID:11695850
  Cofactors: heme
  Regulation: Activated by cytochrome b5.
  Location: Endoplasmic reticulum membrane; Single-pass membrane protein. Microsome membrane; Single-pass membrane protein
  Function: A cytochrome P450 monooxygenase involved in the metabolism of sterols, steroid hormones, retinoids and fatty acids (PubMed:10681376, PubMed:11093772, PubMed:11555828, PubMed:12865317, PubMed:14559847, PubMed:15373842, PubMed:15764715, PubMed:19965576, PubMed:20702771, PubMed:21490593, PubMed:21576599). Mechanistically, uses molecular oxygen inserting one oxygen atom into a substrate, and reducing the second into a water molecule, with two electrons provided by NADPH via cytochrome P450 reductase (NADPH--hemoprotein reductase). Catalyzes the hydroxylation of carbon-hydrogen bonds (PubMed:12865317, PubMed:14559847, PubMed:15373842, PubMed:15764715, PubMed:21490593, PubMed:21576599, PubMed:2732228). Exhibits high catalytic activity for the formation of hydroxyestrogens from estrone (E1) and 17beta-estradiol (E2), namely 2-hydroxy E1 and E2, as well as D-ring hydroxylated E1 and E2 at the C-16 position (PubMed:11555828, PubMed:12865317, PubMed:14559847). Plays a role in the metabolism of androgens, particularly in oxidative deactivation of testosterone (PubMed:15373842, PubMed:15764715, PubMed:22773874, PubMed:2732228). Metabolizes testosterone to less biologically active 2beta- and 6beta-hydroxytestosterones (PubMed:15373842, PubMed:15764715, PubMed:2732228). Contributes to the formation of hydroxycholesterols (oxysterols), particularly A-ring hydroxylated cholesterol at the C-4beta position, and side chain hydroxylated cholesterol at the C-25 position, likely contributing to cholesterol degradation and bile acid biosynthesis (PubMed:21576599). Catalyzes bisallylic hydroxylation of polyunsaturated fatty acids (PUFA) (PubMed:9435160). Catalyzes the epoxidation of double bonds of PUFA with a preference for the last double bond (PubMed:19965576). Metabolizes endocannabinoid arachidonoylethanolamide (anandamide) to 8,9-, 11,12-, and 14,15-epoxyeicosatrienoic acid ethanolamides (EpETrE-EAs), potentially modulating endocannabinoid system signaling (PubMed:20702771). Plays a role in the metabolism of retinoids. Displays high catalytic activity for oxidation of all-trans-retinol to all-trans-retinal, a rate-limiting step for the biosynthesis of all-trans-retinoic acid (atRA) (PubMed:10681376). Further metabolizes atRA toward 4-hydroxyretinoate and may play a role in hepatic atRA clearance (PubMed:11093772). Responsible for oxidative metabolism of xenobiotics. Acts as a 2-exo-monooxygenase for plant lipid 1,8-cineole (eucalyptol) (PubMed:11159812). Metabolizes the majority of the administered drugs. Catalyzes sulfoxidation of the anthelmintics albendazole and fenbendazole (PubMed:10759686). Hydroxylates antimalarial drug quinine (PubMed:8968357). Acts as a 1,4-cineole 2-exo-monooxygenase (PubMed:11695850). Also involved in vitamin D catabolism and calcium homeostasis. Catalyzes the inactivation of the active hormone calcitriol (1-alpha,25-dihydroxyvitamin D(3)) (PubMed:29461981).
  Evidence for the pathway: experimental (PMID:19965576)
Member: Cytochrome P450 4F8, gene CYP4F8, UniProt P98187, EC 1.14.14.1
  an organic molecule + reduced [NADPH--hemoprotein reductase] + O2 => an alcohol + oxidized [NADPH--hemoprotein reductase] + H2O + H(+) [RHEA:17149] PMID:10791960, PMID:15789615
  (5Z,8Z,11Z,14Z)-eicosatetraenoate + reduced [NADPH--hemoprotein reductase] + O2 => (18R)-hydroxy-(5Z,8Z,11Z,14Z)-eicosatetraenoate + oxidized [NADPH--hemoprotein reductase] + H2O + H(+) [RHEA:48736] PMID:10791960
  (4Z,7Z,10Z,13Z,16Z)-docosapentaenoate + reduced [NADPH--hemoprotein reductase] + O2 => 20-hydroxy-(4Z,7Z,10Z,13Z,16Z)-docosapentaenoate + oxidized [NADPH--hemoprotein reductase] + H2O + H(+) [RHEA:51112] PMID:16112640
  prostaglandin H1 + reduced [NADPH--hemoprotein reductase] + O2 => 19-hydroxyprostaglandin H1 + oxidized [NADPH--hemoprotein reductase] + H2O + H(+) [RHEA:48796] PMID:10791960
  prostaglandin H2 + reduced [NADPH--hemoprotein reductase] + O2 => 19-hydroxyprostaglandin H2 + oxidized [NADPH--hemoprotein reductase] + H2O + H(+) [RHEA:48776] PMID:10791960
  prostaglandin I2 + reduced [NADPH--hemoprotein reductase] + O2 => 19-hydroxy-prostaglandin I2 + oxidized [NADPH--hemoprotein reductase] + H2O + H(+) [RHEA:53932] PMID:15789615
  (4Z,7Z,10Z,13Z,16Z,19Z)-docosahexaenoate + reduced [NADPH--hemoprotein reductase] + O2 => 10,11-epoxy-(4Z,7Z,13Z,16Z,19Z)-docosapentaenoate + oxidized [NADPH--hemoprotein reductase] + H2O + H(+) [RHEA:51092] PMID:16112640
  (4Z,7Z,10Z,13Z,16Z,19Z)-docosahexaenoate + reduced [NADPH--hemoprotein reductase] + O2 => 13,14-epoxy-(4Z,7Z,10Z,16Z,19Z)-docosapentaenoate + oxidized [NADPH--hemoprotein reductase] + H2O + H(+) [RHEA:51088] PMID:16112640
  (4Z,7Z,10Z,13Z,16Z,19Z)-docosahexaenoate + reduced [NADPH--hemoprotein reductase] + O2 => 16,17-epoxy-(4Z,7Z,10Z,13Z,19Z)-docosapentaenoate + oxidized [NADPH--hemoprotein reductase] + H2O + H(+) [RHEA:51084] PMID:16112640
  (4Z,7Z,10Z,13Z,16Z,19Z)-docosahexaenoate + reduced [NADPH--hemoprotein reductase] + O2 => 19,20-epoxy-(4Z,7Z,10Z,13Z,16Z)-docosapentaenoate + oxidized [NADPH--hemoprotein reductase] + H2O + H(+) [RHEA:51080] PMID:16112640
  (7Z,10Z,13Z,16Z,19Z)-docosapentaenoate + reduced [NADPH--hemoprotein reductase] + O2 => 10,11-epoxy-(7Z,13Z,16Z,19Z)-docosatetraenoate + oxidized [NADPH--hemoprotein reductase] + H2O + H(+) [RHEA:51108] PMID:16112640
  (7Z,10Z,13Z,16Z,19Z)-docosapentaenoate + reduced [NADPH--hemoprotein reductase] + O2 => 13,14-epoxy-(7Z,10Z,16Z,19Z)-docosatetraenoate + oxidized [NADPH--hemoprotein reductase] + H2O + H(+) [RHEA:51104] PMID:16112640
  (7Z,10Z,13Z,16Z,19Z)-docosapentaenoate + reduced [NADPH--hemoprotein reductase] + O2 => 16,17-epoxy-(7Z,10Z,13Z,19Z)-docosatetraenoate + oxidized [NADPH--hemoprotein reductase] + H2O + H(+) [RHEA:51100] PMID:16112640
  (7Z,10Z,13Z,16Z,19Z)-docosapentaenoate + reduced [NADPH--hemoprotein reductase] + O2 => 19,20-epoxy-(7Z,10Z,13Z,16Z)-docosatetraenoate + oxidized [NADPH--hemoprotein reductase] + H2O + H(+) [RHEA:51096] PMID:16112640
  Cofactors: heme
  Location: Endoplasmic reticulum membrane; Single-pass membrane protein. Microsome membrane; Single-pass membrane protein
  Evidence for the pathway: experimental (PMID:10791960)
Member: Cytochrome P450 4V2, gene CYP4V2, UniProt Q6ZWL3, EC 1.14.14.79, 1.14.14.80
  dodecanoate + reduced [NADPH--hemoprotein reductase] + O2 => 12-hydroxydodecanoate + oxidized [NADPH--hemoprotein reductase] + H2O + H(+) [RHEA:38947] PMID:19661213
  tetradecanoate + reduced [NADPH--hemoprotein reductase] + O2 => 14-hydroxytetradecanoate + oxidized [NADPH--hemoprotein reductase] + H2O + H(+) [RHEA:40203] PMID:19661213
  hexadecanoate + reduced [NADPH--hemoprotein reductase] + O2 => 16-hydroxyhexadecanoate + oxidized [NADPH--hemoprotein reductase] + H2O + H(+) [RHEA:40199] PMID:19661213
  (5Z,8Z,11Z,14Z,17Z)-eicosapentaenoate + reduced [NADPH--hemoprotein reductase] + O2 => 20-hydroxy-(5Z,8Z,11Z,14Z,17Z)-eicosapentaenoate + oxidized [NADPH--hemoprotein reductase] + H2O + H(+) [RHEA:39791] PMID:22772592
  (4Z,7Z,10Z,13Z,16Z,19Z)-docosahexaenoate + reduced [NADPH--hemoprotein reductase] + O2 => 22-hydroxy-(4Z,7Z,10Z,13Z,16Z,19Z)-docosahexaenoate + oxidized [NADPH--hemoprotein reductase] + H2O + H(+) [RHEA:40155] PMID:22772592
  Cofactors: heme
  Regulation: Inhibited by N-hydroxy-N'-(4-n-butyl-2-methylphenyl formamidine)(HET0016) with an IC(50) of 38 nM.
  Location: Endoplasmic reticulum membrane; Single-pass membrane protein
  Function: A cytochrome P450 monooxygenase involved in fatty acid metabolism in the eye. Catalyzes the omega-hydroxylation of polyunsaturated fatty acids (PUFAs) docosahexaenoate (DHA) and its precursor eicosapentaenoate (EPA), and may contribute to the homeostasis of these retinal PUFAs (PubMed:22772592). Omega hydroxylates saturated fatty acids such as laurate, myristate and palmitate, the catalytic efficiency decreasing in the following order: myristate > laurate > palmitate (C14>C12>C16) (PubMed:19661213). Mechanistically, uses molecular oxygen inserting one oxygen atom into a substrate, and reducing the second into a water molecule, with two electrons provided by NADPH via cytochrome P450 reductase (CPR; NADPH-ferrihemoprotein reductase).
  Evidence for the pathway: curator inference (PMID:19661213, PMID:22772592)
Member: Fatty acid 2-hydroxylase, gene FA2H, UniProt Q7L5A8, EC 1.14.18.-
  a 1,2-saturated fatty acid + 2 Fe(II)-[cytochrome b5] + O2 + 2 H(+) => a (R)-2-hydroxy fatty acid + 2 Fe(III)-[cytochrome b5] + H2O [RHEA:38855] PMID:22517924, PMID:15337768, PMID:15863841, PMID:17355976
  hexadecanoate + 2 Fe(II)-[cytochrome b5] + O2 + 2 H(+) => (R)-2-hydroxyhexadecanoate + 2 Fe(III)-[cytochrome b5] + H2O [RHEA:38551] PMID:22517924, PMID:15337768
  octadecanoate + 2 Fe(II)-[cytochrome b5] + O2 + 2 H(+) => (R)-2-hydroxyoctadecanoate + 2 Fe(III)-[cytochrome b5] + H2O [RHEA:39815] PMID:15337768
  docosanoate + 2 Fe(II)-[cytochrome b5] + O2 + 2 H(+) => 2-hydroxydocosanoate + 2 Fe(III)-[cytochrome b5] + H2O [RHEA:39819] PMID:15337768
  tetracosanoate + 2 Fe(II)-[cytochrome b5] + O2 + 2 H(+) => (R)-2-hydroxytetracosanoate + 2 Fe(III)-[cytochrome b5] + H2O [RHEA:38559] PMID:15337768, PMID:15863841, PMID:17355976
  Cofactors: Zn(2+)
  Location: Endoplasmic reticulum membrane; Multi-pass membrane protein. Microsome membrane; Multi-pass membrane protein
  Evidence for the pathway: experimental (PMID:15863841, PMID:22517924)
Member: Fatty acid desaturase 6, gene FADS6, UniProt Q8N9I5, EC 1.14.19.-
  Location: Membrane; Multi-pass membrane protein
Member: 2-hydroxyacyl-CoA lyase 1, gene HACL1, UniProt Q9UJ83, EC 4.1.2.63
  a 2-hydroxy-3-methyl fatty acyl-CoA => a 2-methyl-branched fatty aldehyde + formyl-CoA [RHEA:25375] PMID:10468558, PMID:21708296
  an (R)-2-hydroxy-long-chain-fatty acyl-CoA => a long-chain fatty aldehyde + formyl-CoA [RHEA:67444] PMID:28289220
  2-hydroxy-3-methylhexadecanoyl-CoA => 2-methylpentadecanal + formyl-CoA [RHEA:25379] PMID:10468558, PMID:21708296
  2-hydroxyoctadecanoyl-CoA => heptadecanal + formyl-CoA [RHEA:55196] PMID:28289220
  2-hydroxyphytanoyl-CoA => 2,6,10,14-tetramethylpentadecanal + formyl-CoA [RHEA:25355] PMID:28289220
  Cofactors: Mg(2+), thiamine diphosphate
  Location: Peroxisome
  Function: Peroxisomal 2-OH acyl-CoA lyase involved in the cleavage (C1 removal) reaction in the fatty acid alpha-oxydation in a thiamine pyrophosphate (TPP)-dependent manner (PubMed:10468558, PubMed:21708296, PubMed:28289220). Involved in the degradation of 3-methyl-branched fatty acids like phytanic acid and the shortening of 2-hydroxy long-chain fatty acids (PubMed:10468558, PubMed:21708296, PubMed:28289220). Plays a significant role in the biosynthesis of heptadecanal in the liver (By similarity).
Member: 2-Hydroxyacid oxidase 2, gene HAO2, UniProt Q9NYQ3, EC 1.1.3.15
  a (2S)-2-hydroxycarboxylate + O2 => a 2-oxocarboxylate + H2O2 [RHEA:16789] PMID:10777549
  2-hydroxyhexadecanoate + O2 => 2-oxohexadecanoate + H2O2 [RHEA:67944] PMID:10777549
  2-hydroxyoctanoate + O2 => 2-oxooctanoate + H2O2 [RHEA:67940] PMID:10777549
  Cofactors: FMN
  Location: Peroxisome
  Function: Oxidase that catalyzes the oxidation of medium and long chain hydroxyacids such as 2-hydroxyhexadecanoate and 2-hydroxyoctanoate, to the corresponding 2-oxoacids (PubMed:10777549). Its role in the oxidation of 2-hydroxy fatty acids may contribute to the general pathway of fatty acid alpha-oxidation (Probable). Active in vitro with the artificial electron acceptor 2,6-dichlorophenolindophenol (DCIP), but O2 is believed to be the physiological electron acceptor, leading to the production of H2O2. Is not active on glycolate, glyoxylate, L-lactate and 2-hydroxybutanoate (PubMed:10777549).
  Evidence for the pathway: curator inference (PMID:10777549)
Member: N-acylethanolamine-hydrolyzing acid amidase, gene NAAA, UniProt Q02083, EC 3.5.1.60, 3.5.1.23
  an N-(long-chain fatty acyl)ethanolamine + H2O => a long-chain fatty acid + ethanolamine [RHEA:17505] PMID:15655246, PMID:17980170, PMID:18793752, PMID:22040171, PMID:30301806
  N-hexadecanoylethanolamine + H2O => ethanolamine + hexadecanoate [RHEA:45064] PMID:15655246, PMID:17980170, PMID:18793752, PMID:22040171, PMID:30301806, PMID:22825852
  N-dodecanoylethanolamine + H2O => dodecanoate + ethanolamine [RHEA:45456] PMID:15655246
  N-tetradecanoylethanolamine + H2O => tetradecanoate + ethanolamine [RHEA:45452] PMID:15655246
  an N-acylsphing-4-enine + H2O => sphing-4-enine + a fatty acid [RHEA:20856] PMID:15655246
  N-hexadecanoylsphing-4-enine + H2O => sphing-4-enine + hexadecanoate [RHEA:38891] PMID:15655246
  N-dodecanoylsphing-4-enine + H2O => dodecanoate + sphing-4-enine [RHEA:41291] PMID:15655246
  Regulation: Stimulated by DTT and Nonidet P-40.
  Location: Lysosome. Membrane; Peripheral membrane protein
  Function: Degrades bioactive fatty acid amides to their corresponding acids, with the following preference: N-palmitoylethanolamine > N-myristoylethanolamine > N-lauroylethanolamine = N-stearoylethanolamine > N-arachidonoylethanolamine > N-oleoylethanolamine (PubMed:15655246, PubMed:17980170, PubMed:18793752, PubMed:22825852, PubMed:30301806). Also exhibits weak hydrolytic activity against the ceramides N-lauroylsphingosine and N-palmitoylsphingosine (PubMed:15655246).
  Evidence for the pathway: experimental (PMID:15655246, PMID:17980170, PMID:18793752, PMID:22040171, PMID:30301806)
Member: Plasmanylethanolamine desaturase 1, gene PEDS1, UniProt A5PLL7, EC 1.14.19.77
  a 1-(1,2-saturated alkyl)-2-acyl-sn-glycero-3-phosphoethanolamine + 2 Fe(II)-[cytochrome b5] + O2 + 2 H(+) => a 1-O-(1Z-alkenyl)-2-acyl-sn-glycero-3-phosphoethanolamine + 2 Fe(III)-[cytochrome b5] + 2 H2O [RHEA:22956] PMID:31604315, PMID:32209662
  a 1-O-hexadecyl-2-acyl-sn-glycero-3-phosphoethanolamine + 2 Fe(II)-[cytochrome b5] + O2 + 2 H(+) => a 1-O-(1Z-hexadecenyl)-2-acyl-sn-glycero-3-phosphoethanolamine + 2 Fe(III)-[cytochrome b5] + 2 H2O [RHEA:61960] PMID:31604315
  a 1-O-octadecyl-2-acyl-sn-glycero-3-phosphoethanolamine + 2 Fe(II)-[cytochrome b5] + O2 + 2 H(+) => a 1-O-(1Z-octadecenyl)-2-acyl-sn-glycero-3-phosphoethanolamine + 2 Fe(III)-[cytochrome b5] + 2 H2O [RHEA:61964] PMID:31604315
  a 1-O-(9Z-octadecenyl)-2-acyl-sn-glycero-3-phosphoethanolamine + 2 Fe(II)-[cytochrome b5] + O2 + 2 H(+) => a 1-O-(1Z,9Z-octadecadienyl)-2-acyl-sn-glycero-3-phosphoethanolamine + 2 Fe(III)-[cytochrome b5] + 2 H2O [RHEA:61968] PMID:31604315
  Location: Endoplasmic reticulum membrane; Multi-pass membrane protein
  Function: Plasmanylethanolamine desaturase involved in plasmalogen biogenesis in the endoplasmic reticulum membrane (PubMed:31604315, PubMed:32209662, PubMed:33859415). Plasmalogens are glycerophospholipids with a hydrocarbon chain linked by a vinyl ether bond at the glycerol sn-1 position, and are involved in antioxidative and signaling mechanisms (PubMed:31604315).
  Evidence for the pathway: experimental (PMID:31604315)
Member: Phytanoyl-CoA dioxygenase, peroxisomal, gene PHYH, UniProt O14832, EC 1.14.11.18
  phytanoyl-CoA + 2-oxoglutarate + O2 => 2-hydroxyphytanoyl-CoA + succinate + CO2 [RHEA:16065] PMID:10767344, PMID:12031666, PMID:9326939
  3-methylhexadecanoyl-CoA + 2-oxoglutarate + O2 => 2-hydroxy-3-methylhexadecanoyl-CoA + succinate + CO2 [RHEA:44000] PMID:10744784, PMID:12923223
  hexadecanoyl-CoA + 2-oxoglutarate + O2 => 2-hydroxyhexadecanoyl-CoA + succinate + CO2 [RHEA:54596] PMID:12031666
  octanoyl-CoA + 2-oxoglutarate + O2 => 2-hydroxyoctanoyl-CoA + succinate + CO2 [RHEA:54600] PMID:12031666
  decanoyl-CoA + 2-oxoglutarate + O2 => 2-hydroxydecanoyl-CoA + succinate + CO2 [RHEA:54604] PMID:12031666
  3-methylbutanoyl-CoA + 2-oxoglutarate + O2 => 2-hydroxy-3-methylbutanoyl-CoA + succinate + CO2 [RHEA:54612] PMID:12031666
  heptadecanoyl-CoA + 2-oxoglutarate + O2 => 2-hydroxyheptadecanoyl-CoA + succinate + CO2 [RHEA:54616] PMID:12031666
  eicosanoyl-CoA + 2-oxoglutarate + O2 => 2-hydroxyeicosanoyl-CoA + succinate + CO2 [RHEA:54620] PMID:12031666
  octadecanoyl-CoA + 2-oxoglutarate + O2 => 2-hydroxyoctadecanoyl-CoA + succinate + CO2 [RHEA:54624] PMID:12031666
  dodecanoyl-CoA + 2-oxoglutarate + O2 => 2-hydroxydodecanoyl-CoA + succinate + CO2 [RHEA:54628] PMID:12031666
  tetradecanoyl-CoA + 2-oxoglutarate + O2 => 2-hydroxytetradecanoyl-CoA + succinate + CO2 [RHEA:54632] PMID:12031666
  hexanoyl-CoA + 2-oxoglutarate + O2 => 2-hydroxyhexanoyl-CoA + succinate + CO2 [RHEA:55172] PMID:12031666
  butanoyl-CoA + 2-oxoglutarate + O2 => 2-hydroxybutanoyl-CoA + succinate + CO2 [RHEA:55176] PMID:12031666
  3-methylnonanoyl-CoA + 2-oxoglutarate + O2 => 2-hydroxy-3-methylnonanoyl-CoA + succinate + CO2 [RHEA:55180] PMID:12923223
  3-methylundecanoyl-CoA + 2-oxoglutarate + O2 => 2-hydroxy-3-methylundecanoyl-CoA + succinate + CO2 [RHEA:55184] PMID:12923223
  3-methyldodecanoyl-CoA + 2-oxoglutarate + O2 => 2-hydroxy-3-methyldodecanoyl-CoA + succinate + CO2 [RHEA:55192] PMID:12923223
  Cofactors: Fe cation, L-ascorbate, ATP, Mg(2+)
  Location: Peroxisome
  Function: Catalyzes the 2-hydroxylation of not only racemic phytanoyl-CoA and the isomers of 3-methylhexadecanoyl-CoA, but also a variety of other mono-branched 3-methylacyl-CoA esters (with a chain length of at least seven carbon atoms) and straight-chain acyl-CoA esters (with a chain length longer than four carbon atoms) (PubMed:10744784, PubMed:12031666, PubMed:12923223, PubMed:9326939). Does not hydroxylate long and very long straight chain acyl-CoAs or 2-methyl- and 4-methyl-branched acyl-CoAs (PubMed:10744784, PubMed:12923223).
Member: Cytosolic phospholipase A2 delta, gene PLA2G4D, UniProt Q86XP0, EC 3.1.1.4
  a 1,2-diacyl-sn-glycero-3-phosphocholine + H2O => a 1-acyl-sn-glycero-3-phosphocholine + a fatty acid + H(+) [RHEA:15801] PMID:14709560
  1-hexadecanoyl-2-(5Z,8Z,11Z,14Z-eicosatetraenoyl)-sn-glycero-3-phosphocholine + H2O => 1-hexadecanoyl-sn-glycero-3-phosphocholine + (5Z,8Z,11Z,14Z)-eicosatetraenoate + H(+) [RHEA:40427] PMID:14709560
  1-hexadecanoyl-2-(9Z,12Z-octadecadienoyl)-sn-glycero-3-phosphocholine + H2O => (9Z,12Z)-octadecadienoate + 1-hexadecanoyl-sn-glycero-3-phosphocholine + H(+) [RHEA:40811] PMID:14709560
  1-hexadecanoyl-2-(9Z-octadecenoyl)-sn-glycero-3-phosphocholine + H2O => 1-hexadecanoyl-sn-glycero-3-phosphocholine + (9Z)-octadecenoate + H(+) [RHEA:38779] PMID:14709560
  1-hexadecanoyl-2-(5Z,8Z,11Z,14Z-eicosatetraenoyl)-sn-glycero-3-phosphoethanolamine + H2O => 1-hexadecanoyl-sn-glycero-3-phosphoethanolamine + (5Z,8Z,11Z,14Z)-eicosatetraenoate + H(+) [RHEA:40431]
  1-hexadecanoyl-2-(9Z,12Z-octadecadienoyl)-sn-glycero-3-phosphoethanolamine + H2O => 1-hexadecanoyl-sn-glycero-3-phosphoethanolamine + (9Z,12Z)-octadecadienoate + H(+) [RHEA:40815]
  Cofactors: Ca(2+)
  Regulation: Stimulated by cytosolic Ca(2+).
  Location: Cytoplasm, cytosol. Membrane; Peripheral membrane protein; Cytoplasmic side
  Function: Calcium-dependent phospholipase A2 that selectively hydrolyzes glycerophospholipids in the sn-2 position (PubMed:14709560). Has a preference for linoleic acid at the sn-2 position (PubMed:14709560).
  Evidence for the pathway: experimental (PMID:14709560)
Member: N-fatty-acyl-amino acid synthase/hydrolase PM20D1, gene PM20D1, UniProt Q6GTS8, EC 3.5.1.114, 3.5.1.14
  an N-acyl-L-amino acid + H2O <=> an L-alpha-amino acid + a carboxylate [RHEA:15565] PMID:27374330
  an N-acyl-aromatic L-alpha-amino acid + H2O <=> an aromatic L-alpha-amino acid + a carboxylate [RHEA:54184] PMID:27374330
  L-phenylalanine + (9Z)-octadecenoate <=> N-(9Z-octadecenoyl)-L-phenylalanine + H2O [RHEA:51300] PMID:27374330
  N-(9Z-octadecenoyl)-L-leucine + H2O <=> L-leucine + (9Z)-octadecenoate [RHEA:51360] PMID:27374330
  N-(5Z,8Z,11Z,14Z)-eicosatetraenoyl-glycine + H2O <=> (5Z,8Z,11Z,14Z)-eicosatetraenoate + glycine [RHEA:64108]
  N-hexadecanoyl-L-phenylalanine + H2O => hexadecanoate + L-phenylalanine [RHEA:64124]
  N-octadecanoyl-L-phenylalanine + H2O => octadecanoate + L-phenylalanine [RHEA:64128]
  N-(4Z,7Z,10Z,13Z,16Z,19Z-docosahexaenoyl)-L-phenylalanine + H2O => (4Z,7Z,10Z,13Z,16Z,19Z)-docosahexaenoate + L-phenylalanine [RHEA:64132]
  N-(9Z-octadecenoyl)-L-asparagine + H2O => L-asparagine + (9Z)-octadecenoate [RHEA:64136]
  N-(9Z-octadecenoyl)glycine + H2O => (9Z)-octadecenoate + glycine [RHEA:51316]
  N-(9Z-octadecenoyl)-L-lysine + H2O => L-lysine + (9Z)-octadecenoate [RHEA:64192]
  N-(9Z-octadecenoyl)-L-methionine + H2O => (9Z)-octadecenoate + L-methionine [RHEA:64144]
  N-(9Z-octadecenoyl)-L-serine + H2O => L-serine + (9Z)-octadecenoate [RHEA:51352]
  N-(9Z-octadecenoyl)-L-tryptophan + H2O => L-tryptophan + (9Z)-octadecenoate [RHEA:64176]
  N-(9Z-octadecenoyl)-L-tyrosine + H2O => L-tyrosine + (9Z)-octadecenoate [RHEA:64184]
  N-(9Z-octadecenoyl)-L-glutamine + H2O => L-glutamine + (9Z)-octadecenoate [RHEA:51356]
  N-(5Z,8Z,11Z,14Z-eicosatetraenoyl)-L-serine + H2O <=> (5Z,8Z,11Z,14Z)-eicosatetraenoate + L-serine [RHEA:64116]
  (5Z,8Z,11Z,14Z)-eicosatetraenoate + L-phenylalanine <=> N-(5Z,8Z,11Z,14Z-eicosatetraenoyl)-L-phenylalanine + H2O [RHEA:51312]
  Cofactors: Zn(2+)
  Regulation: Lipoproteins are powerful coactivators of PM20D1 activity in vitro and NAA biosynthesis in vivo.
  Location: Secreted
  Function: Secreted enzyme that regulates the endogenous N-fatty acyl amino acid (NAAs) tissue and circulating levels by functioning as a bidirectional NAA synthase/hydrolase (PubMed:27374330). It condenses free fatty acids and free amino acids to generate NAAs and bidirectionally catalyzes the reverse hydrolysis reaction (PubMed:27374330). Some of these NAAs stimulate oxidative metabolism via mitochondrial uncoupling, increasing energy expenditure in a UPC1-independent manner. Thereby, this secreted protein may indirectly regulate whole body energy expenditure. PM20D1 circulates in tight association with both low- and high-density (LDL and HDL,respectively) lipoprotein particles (By similarity).
  Evidence for the pathway: experimental (PMID:27374330)
Member: Thromboxane-A synthase, gene TBXAS1, UniProt P24557, EC 5.3.99.5, 4.2.1.152
  prostaglandin H2 => thromboxane A2 [RHEA:17137] PMID:11097184, PMID:11297515, PMID:22735388, PMID:24009185, PMID:8436233, PMID:9873013
  prostaglandin H2 = (12S)-hydroxy-(5Z,8E,10E)-heptadecatrienoate + malonaldehyde [RHEA:48644] PMID:11297515, PMID:22735388, PMID:9873013
  a hydroperoxyeicosatetraenoate => an oxoeicosatetraenoate + H2O [RHEA:55556] PMID:17459323
  (15S)-hydroperoxy-(5Z,8Z,11Z,13E)-eicosatetraenoate => 15-oxo-(5Z,8Z,11Z,13E)-eicosatetraenoate + H2O [RHEA:48636] PMID:17459323
  (15S)-hydroperoxy-(5Z,8Z,11Z,13E)-eicosatetraenoate + AH2 => (15S)-hydroxy-(5Z,8Z,11Z,13E)-eicosatetraenoate + A + H2O [RHEA:48856] PMID:17459323
  Cofactors: heme
  Location: Endoplasmic reticulum membrane; Multi-pass membrane protein
  Function: Catalyzes the conversion of prostaglandin H2 (PGH2) to thromboxane A2 (TXA2), a potent inducer of blood vessel constriction and platelet aggregation (PubMed:11097184, PubMed:11297515, PubMed:22735388, PubMed:24009185, PubMed:8436233, PubMed:9873013). Also cleaves PGH2 to 12-hydroxy-heptadecatrienoicacid (12-HHT) and malondialdehyde, which is known to act as a mediator of DNA damage. 12-HHT and malondialdehyde are formed stoichiometrically in the same amounts as TXA2 (PubMed:11297515, PubMed:22735388, PubMed:9873013). Additionally, displays dehydratase activity, toward (15S)-hydroperoxy-(5Z,8Z,11Z,13E)-eicosatetraenoate (15(S)-HPETE) producing 15-KETE and 15-HETE (PubMed:17459323).
  Evidence for the pathway: curator inference
